Gabre (MGI:MGI:1330235)
GO-CAM causal activity model. Organism: Mus musculus.

Annotated activities:
- Gabre has GABA-A receptor activity [PMID 10804200]
- Gabre acts causally upstream of or within chloride transport [PMID 10804200]
- Gabre acts causally upstream of or within gamma-aminobutyric acid signaling pathway [PMID 10804200]
Other statements:
- Gabre (located in plasma membrane) [PMID 10804200]